# IL1RAP+IL1RL1
Organism: Homo sapiens
Identifier: complex of Q01638_Q9NPH3

Regulation collected from pathway and interaction resources:
IL33 (Interleukin-33) acts on IL1RAP+IL1RL1 [CellChatDB, CellPhoneDB, Cellinker, ICELLNET; PMID 18450470, 20959797, 24332029]

Intercellular roles and location: adhesion, cell adhesion, cell surface, ecm, intracellular, ligand, plasma membrane, plasma membrane transmembrane, receptor, secreted, transmembrane